# Propionic acid Drug Metabolism Pathway (PW147033)

Organism: Homo sapiens
Category: Metabolic

## Compounds and other labels in the diagram
Propionic acid